Cell signaling pathway involving TNFA in activating NFKB
Advances in Millimeter-Wave Treatment and Its Biological Effects Development. Rui Jing, et al. Int J Mol Sci. 2024 Aug;25(16). PMC11354414, F3

Cell signaling pathway involving TNF-α in activating NF-κB. In the block diagram on the right, TNF-α can activate NF-κB signal and lead to chondrocyte apoptosis. However, MMW irradiation could down-regulate RIP, TAK1, IKK-β, and NF-κB (p65) and up-regulate IκB-α, thereby inhibiting NF-κB signaling and reducing chondrocyte apoptosis

Automatic matches of the figure's words to Homo sapiens gene names (unchecked): TNF, RIPK1, TBK1, TAB1, TAB2
